Defective TCN2 causes TCN2 deficiency

Organism: Homo sapiens
Source: Reactome R-HSA-3359454

Parent pathway: Defects in cobalamin (B12) metabolism

Defective transcobalamin II (produced by the TCN2 gene) results in TCN2 deficiency (MIM:275350), an autosomal recessive disorder with early-onset in infancy characterized by failure to thrive, megaloblastic anemia, and pancytopenia. If left untreated, the disorder can result in mental retardation and neurologic abnormalities (Haberle et al. 2009).
Evidence (PubMed): 19373259

Steps:

(1) Defective TCII does not bind Cbl in the circulation
Transcobalamin II (TCII, the product of the gene TCN2) is a vitamin B12-binding protein secreted by endothelial cells into plasma that facilitates the endocytosis of cobalamin (Cbl, vitamin B12) into hepatocytes or cells requiring Cbl. Defective TCN2 results in TCN2 deficiency (MIM:275350), an autosomal recessive disorder with early-onset in infancy characterized by failure to thrive, megaloblastic anemia, and pancytopenia. If left untreated, the disorder can result in mental retardation and neurologic abnormalities (Haberle et al. 2009). In white populations, the most common mutation is pro259arg (P259R). Originally reported as a G-to-C transversion at base position 775 (Miller et al. 2002), it is actually a C-to-G substitution at position 776 (Zetterberg et al. 2003).
Failed reaction: it does not take place, and no products form. Normal inputs: TCII P259R (TCN2) + Cbl
Takes place in: extracellular region
Where:
  Cbl = cob(III)alamin
Evidence (PubMed): 12091374, 19373259, 12707225

Genes (1): TCN2